MNXR117375: RXN-12150.c

Reaction: 5-phospho-alpha-D-ribose-1-preQ0 (MNXM10342) + diphosphate (MNXM11) = 5-phospho-alpha-D-ribose 1-diphosphate (MNXM1104453) + 7-cyano-7-carbaguanine (MNXM732649)
Mass and charge balanced.
Compounds:
- 5-phospho-alpha-D-ribose-1-preQ0 (MNXM10342; metacycM:CPD-13095), C12H12N5O8P, charge -2, SMILES N#CC1=CN([C@H]2O[C@H](COP(=O)([O-])[O-])[C@@H](O)[C@H]2O)C2=C1C(=O)NC(N)=N2
- diphosphate (MNXM11; chebi:33019), HO7P2, charge -3, SMILES [H]OP(=O)([O-])OP(=O)([O-])[O-]
- 5-phospho-alpha-D-ribose 1-diphosphate (MNXM1104453; chebi:58017), C5H8O14P3, charge -5, SMILES O=P([O-])([O-])OC[C@H]1O[C@H](OP(=O)([O-])OP(=O)([O-])[O-])[C@H](O)[C@@H]1O
- 7-cyano-7-carbaguanine (MNXM732649; chebi:45075), C7H5N5O, charge 0, SMILES N#CC1=CNC2=C1C(=O)NC(N)=N2
EC numbers: 2.4.2; 2.4.2.-

The same reaction in each source database:
- MetaCyc RXN-12150: 5-phospho-alpha-D-ribose-1-preQ0 + diphosphate <= preQ0 + 5-phospho-alpha-D-ribose 1-diphosphate
- ModelSEED rxn22468 (RXN-12150.c): PPi + H+ + 5-phospho-alpha-D-ribose-1-preQ0 = PRPP + 7-Cyano-7-deazaguanine
